MNXR196744: reaction in the MetaNetX namespace

Reaction: 8-oxo-GMP (MNXM1372083) + 2 H(+) (MNXM1) + phosphate (MNXM9) = 8-oxo-GDP (MNXM1372152) + H2O (WATER)
Mass and charge balanced.
Compounds:
- 8-oxo-GMP (MNXM1372083; seedM:cpd23376), C10H11N5O9P, charge -3, SMILES NC1=NC(=O)C2=C(N1)N([C@@H]1O[C@H](COP(=O)([O-])[O-])[C@@H](O)[C@H]1O)C(=O)[N-]2
- H(+) (MNXM1; mnx:PROTON), H, charge 1, SMILES [H+]
- phosphate (MNXM9; chebi:43474), HO4P, charge -2, SMILES [H]OP(=O)([O-])[O-]
- 8-oxo-GDP (MNXM1372152; seedM:cpd24178), C10H12N5O12P2, charge -3, SMILES NC1=NC(=O)C2=C(N1)N([C@@H]1O[C@H](COP(=O)([O-])OP(=O)([O-])O)[C@@H](O)[C@H]1O)C(=O)[N-]2
- H2O (WATER; mnx:WATER), H2O, charge 0, SMILES [H]O[H]

The same reaction in each source database:
- ModelSEED rxn45648: H2O + 8-oxo-GDP = Phosphate + H+ + 8-oxo-GMP
